Target: YTHDF3
Organism: Homo sapiens
Identifier: Q7Z739
Protein name: YTH domain-containing family protein 3

Regulation collected from pathway and interaction resources:
- AR (Androgen receptor) regulates transcription of YTHDF3 [HTRIdb; PMID 20610535]
- FOXP3 (Forkhead box protein P3) regulates transcription of YTHDF3 [HTRIdb; PMID 20554955]
- TP63 (Tumor protein 63) induces transcription of YTHDF3 [HTRI, HTRIdb, PAZAR, DoRothEA confidence D; PMID 17521434]

Intercellular roles and location: intracellular